Reaction: H+ + NADPH + O2 + Estradiol-17beta <-> H2O + NADP+ + 2-Hydroxyestradiol-17beta (SABIO-RK)

Homo sapiens: unspecific monooxygenase (EC 1.14.14.1).
  H+ + O2 + Estradiol-17beta + NADPH => 2-Hydroxyestradiol-17beta + NADP+ + H2O; recombinant; pH 7.4, 37 °C; Vmax 0.01083 ± 0.001667 mol s^-1 mol^-1, Km(Estradiol-17beta) 8.7e-06 ± 2.4e-06 M, Vmax/Km(Estradiol-17beta) 1167 M^-1 s^-1, concentration(unknown compound) 1.4e-08 M, concentration(NADPH) 0.0005 M, concentration(Estradiol-17beta) 0 to 1.28e-05 M
  H+ + O2 + NADPH + Estradiol-17beta => NADP+ + H2O + 2-Hydroxyestradiol-17beta; recombinant; pH 7.4, 37 °C; concentration(unknown compound) 1.4e-08 M, Vmax 0.009167 ± 0.001 mol s^-1 mol^-1, concentration(NADPH) 0.0005 M, Vmax/Km(Estradiol-17beta) 1000 M^-1 s^-1, Km(Estradiol-17beta) 9.4e-06 ± 1.8e-06 M, concentration(Estradiol-17beta) 0 to 1.28e-05 M
  Estradiol-17beta + NADPH + H+ + O2 => H2O + NADP+ + 2-Hydroxyestradiol-17beta; recombinant; pH 7.4, 37 °C; concentration(unknown compound) 1.4e-08 M, concentration(NADPH) 0.0005 M, Vmax/Km(Estradiol-17beta) 166.7 M^-1 s^-1, Vmax 0.005 ± 0.0008333 mol s^-1 mol^-1, concentration(Estradiol-17beta) 0 to 1.28e-05 M, Km(Estradiol-17beta) 1.66e-05 ± 1e-07 M
  NADPH + Estradiol-17beta + O2 + H+ => 2-Hydroxyestradiol-17beta + H2O + NADP+; recombinant; pH 7.4, 37 °C; Km(Estradiol-17beta) 3.91e-05 ± 2.4e-06 M, concentration(unknown compound) 1.4e-08 M, concentration(Estradiol-17beta) 0 to 1.28e-05 M, Vmax/Km(Estradiol-17beta) 166.7 M^-1 s^-1, Vmax 0.01167 ± 0.001333 mol s^-1 mol^-1, concentration(NADPH) 0.0005 M
Homo sapiens: unspecific monooxygenase (EC 1.14.14.1), CYP1A2 (P05177). Source: Roles of cytochromes P450 1A2 and 3A4 in the oxidation of estradiol and estrone in human liver microsomes (PMID 9625734).
  Estradiol-17beta + O2 + NADPH + H+ => NADP+ + 2-Hydroxyestradiol-17beta + H2O; tissue liver
Homo sapiens: unspecific monooxygenase (EC 1.14.14.1), CYP3A4 (P08684). Source: Roles of cytochromes P450 1A2 and 3A4 in the oxidation of estradiol and estrone in human liver microsomes (PMID 9625734).
  Estradiol-17beta + NADPH + O2 + H+ => NADP+ + H2O + 2-Hydroxyestradiol-17beta; tissue liver
Homo sapiens: unspecific monooxygenase (EC 1.14.14.1), CYP1B1 (Q16678). Source: Catalytic properties of polymorphic human cytochrome P450 1B1 variants (PMID 10426814).
  Estradiol-17beta + NADPH + O2 + H+ => NADP+ + H2O + 2-Hydroxyestradiol-17beta
  Estradiol-17beta + O2 + H+ + NADPH => 2-Hydroxyestradiol-17beta + NADP+ + H2O
  H+ + O2 + Estradiol-17beta + NADPH => NADP+ + H2O + 2-Hydroxyestradiol-17beta
  O2 + H+ + Estradiol-17beta + NADPH => NADP+ + H2O + 2-Hydroxyestradiol-17beta
  values for mutant CYP1B1 Ala119,Leu432, pH 7.4: Km(Estradiol-17beta) 5.1e-06 M, Km(Estradiol-17beta) 6.9e-06 M
  values for mutant CYP1B1 Ser119,Leu432, pH 7.4: Km(Estradiol-17beta) 5.2e-06 M, Km(Estradiol-17beta) 8.4e-06 M
  values for mutant CYP1B1 Ala119,Val432, pH 7.4: Km(Estradiol-17beta) 5.3e-06 M, Km(Estradiol-17beta) 5.7e-06 M
  values for mutant CYP1B1 Ser119,Val432, pH 7.4: Km(Estradiol-17beta) 2.5e-06 M, Km(Estradiol-17beta) 9e-07 M
Homo sapiens: unspecific monooxygenase (EC 1.14.14.1), CYP1B1 (Q16678). Source: Functional analysis of six different polymorphic CYP1B1 enzyme variants found in an Ethiopian population (PMID 11854439).
  H+ + Estradiol-17beta + O2 + NADPH => 2-Hydroxyestradiol-17beta + H2O + NADP+; recombinant; pH 7.4, 37 °C; Vmax 0.008333 ± 0.001667 mol s^-1 mol^-1, Vmax/Km(Estradiol-17beta) 833.3 M^-1 s^-1, Km(Estradiol-17beta) 8.9e-06 ± 1.1e-06 M, concentration(Estradiol-17beta) 0 to 1.28e-05 M, concentration(unknown compound) 1.4e-08 M, concentration(NADPH) 0.0005 M
  H+ + Estradiol-17beta + O2 + NADPH => H2O + 2-Hydroxyestradiol-17beta + NADP+; recombinant; pH 7.4, 37 °C; concentration(NADPH) 0.0005 M, concentration(Estradiol-17beta) 0 to 1.28e-05 M, concentration(unknown compound) 1.4e-08 M, Km(Estradiol-17beta) 7.7e-06 ± 1e-07 M, Vmax 0.008333 ± 0.001667 mol s^-1 mol^-1, Vmax/Km(Estradiol-17beta) 1000 M^-1 s^-1